Class: catalytic receptor

Ligands:
bempikibart (antibody, binding; pEC50 8.7-9.0; human)
lusvertikimab (antibody, antagonist, selective; pEC50 11.4; human)

Target: Interleukin-7 receptor subunit α
Family: IL-2 receptor family
Genes: human IL7R; mouse Il7r; rat Il7r